Relations between molecules in a Saccharomyces cerevisiae pathway from KEGG.
These relations were computed from reaction records, so a cited paper may support only one of the underlying steps.

- CPT1 catalyses a step that precedes the step catalysed by EPT1.
- EPT1 catalyses a step that precedes the step catalysed by CPT1.
- 1-alkyl-2-acetyl-sn-glycerol is consumed under control of CPT1.
- CDP-choline is consumed under control of CPT1 [PMID 10191259, 10893425, 12216837, 12221122].
- CDP-ethanolamine is consumed under control of EPT1 [PMID 10191259, 10893425, 12216837, 12221122, 17132865].
- Each of CMP, 1-(alk-1-enyl)-2-acyl-sn-glycero-3-phosphoethanolamine, 1-alkenyl-2-acylglycerol is consumed under control of EPT1.
- 1-alkyl-2-acyl-sn-glycerol is consumed under control of CPT1, EPT1.
- acetyl-CoA is used to produce coenzyme A [PMID 1339386, 2351134, 3709573, 4721607, 7911016, 7913309 and 46 more]; 2-acetyl-1-alkyl-sn-glycero-3-phosphocholine.
- 1-alkyl-2-acetyl-sn-glycerol is used to produce 2-acetyl-1-alkyl-sn-glycero-3-phosphocholine, CMP.
- CDP-choline is used to produce CMP [PMID 10191259, 10893425, 12216837, 12221122]; 2-acetyl-1-alkyl-sn-glycero-3-phosphocholine, 2-acyl-1-alkyl-sn-glycero-3-phosphocholine.
- CDP-ethanolamine is used to produce CMP [PMID 10191259, 10893425, 12216837, 12221122, 17132865]; 1-(alk-1-enyl)-2-acyl-sn-glycero-3-phosphoethanolamine, 1-alkyl-2-acyl-sn-glycero-3-phosphoethanolamine.
- 1-alkylglycerone 3-phosphate is used to produce 1-alkyl-sn-glycerol 3-phosphate.
- CMP is used to produce 1-alkenyl-2-acylglycerol, CDP-ethanolamine.
- 1-(alk-1-enyl)-2-acyl-sn-glycero-3-phosphoethanolamine is used to produce 1-(alk-1-enyl)-2-acyl-sn-glycero-3-phosphate(2-), 1-(alk-1-enyl)-sn-glycero-3-phosphoethanolamine, 1-alkenyl-2-acylglycerol, CDP-ethanolamine, ethanolamine, monocarboxylic acid anion.
- 1-alkenyl-2-acylglycerol is used to produce 1-(alk-1-enyl)-2-acyl-sn-glycero-3-phosphoethanolamine, CMP.
- 1-alkyl-sn-glycero-3-phosphocholine is used to produce 2-acetyl-1-alkyl-sn-glycero-3-phosphocholine, coenzyme A.
- 2-acyl-1-alkyl-sn-glycero-3-phosphocholine is used to produce 1-alkyl-sn-glycero-3-phosphocholine, monocarboxylic acid anion.
- 1-alkyl-2-acyl-sn-glycerol is used to produce 1-alkyl-2-acyl-sn-glycero-3-phosphoethanolamine, 2-acyl-1-alkyl-sn-glycero-3-phosphocholine, CMP.
- CPT1 controls production of CMP [PMID 10191259, 10893425, 12216837, 12221122, 17132865]; 2-acetyl-1-alkyl-sn-glycero-3-phosphocholine, 2-acyl-1-alkyl-sn-glycero-3-phosphocholine.
- EPT1 controls production of 1-(alk-1-enyl)-2-acyl-sn-glycero-3-phosphoethanolamine, 1-alkenyl-2-acylglycerol, 1-alkyl-2-acyl-sn-glycero-3-phosphoethanolamine, CDP-ethanolamine; CMP [PMID 10191259, 10893425, 12216837, 12221122, 17132865].
- acetyl-CoA reacts with 1-alkyl-sn-glycero-3-phosphocholine.
- 1-alkyl-2-acetyl-sn-glycerol reacts with CDP-choline.
- CDP-choline reacts with 1-alkyl-2-acyl-sn-glycerol.
- CDP-ethanolamine reacts with 1-alkenyl-2-acylglycerol, 1-alkyl-2-acyl-sn-glycerol.
- CMP reacts with 1-(alk-1-enyl)-2-acyl-sn-glycero-3-phosphoethanolamine.

Genes (2): CPT1, EPT1
Small molecules (19): 1-(alk-1-enyl)-2-acyl-sn-glycero-3-phosphate(2-); 1-(alk-1-enyl)-2-acyl-sn-glycero-3-phosphoethanolamine; 1-(alk-1-enyl)-sn-glycero-3-phosphoethanolamine; 1-alkenyl-2-acylglycerol; 1-alkyl-2-acetyl-sn-glycerol; 1-alkyl-2-acyl-sn-glycero-3-phosphoethanolamine; 1-alkyl-2-acyl-sn-glycerol; 1-alkyl-sn-glycero-3-phosphocholine; 1-alkyl-sn-glycerol 3-phosphate; 1-alkylglycerone 3-phosphate; 2-acetyl-1-alkyl-sn-glycero-3-phosphocholine; 2-acyl-1-alkyl-sn-glycero-3-phosphocholine; CDP-choline; CDP-ethanolamine; CMP; acetyl-CoA; coenzyme A; ethanolamine; monocarboxylic acid anion

Pathway: Ether lipid metabolism
Linked maps: Glycerophospholipid metabolism